Emerging Insight Into the Role of Circadian Clock Gene BMAL1 in Cellular Senescence
Emerging Insight Into the Role of Circadian Clock Gene BMAL1 in Cellular Senescence. Wenqian Zhang, et al. Front Endocrinol (Lausanne). 2022;13:915139. PMC9207346, F4

The role of BMAL1 in the genotoxic stress response. The effect of BMAL1 in the genotoxic stress response involves regulation of the DDR pathway and cell cycle (G1/S transition and G2/M transition). BMAL1 regulates the key DSB detection and signaling gene ATM by directly binding to the ATM promoter region. At the bottom of the DDR cascade, BMAL1 regulates p53 by binding to the p53 gene promoter region and transcriptionally activating p53 phosphorylation. BMAL1 regulates some key molecules in the G1/S transition such as p21, Cdk4/6, and Cyclin D. BMAL1 regulates some key molecules in the G2/M transition such as Wee1, cdc2 and Cylin B.

Candidate Homo sapiens genes, from OCR of the figure and alias matching: CDK4, ATM, MRE11, RAD50, BMAL1, ATR
Candidate Mus musculus genes, from OCR of the figure and alias matching: Cdk4, Atm, Rad50, Bmal1, Atr
